MIBiG BGC0000161: isoterrein

Organism: Aspergillus terreus NIH2624 (NCBI taxon 341663)
Biosynthetic class: PKS, Iterative type I
Locus: CH476594.1, positions 399827-432585. Evidence linking the locus to the compound: Knock-out studies; Heterologous expression; Gene expression correlated with compound production
Annotation: completeness complete, quality questionable.

Compounds
isoterrein: C8H10O3, 154.0630 Da; SMILES C\C=C\C1=CC(=O)[C@@H](O)[C@H]1O; database ids npatlas:NPA019504

Genes, in cluster order
ATEG_00135 (EAU38781.1; 518 aa, - strand): conserved hypothetical protein. predicted role: transport
ATEG_00136 (EAU38782.1; 197 aa, - strand): predicted protein
ATEG_00137 (EAU38783.1; 340 aa, + strand): conserved hypothetical protein. predicted role: biosynthetic, additional; domain order NAD_binding_4
ATEG_00138 (EAU38784.1; 531 aa, + strand): conserved hypothetical protein. predicted role: transport
ATEG_00139 (EAU38785.1; 638 aa, - strand): transcription factor. role: regulation (shown by knock-out; other in vivo study)
ATEG_00140 (EAU38786.1; 459 aa, - strand): predicted protein
ATEG_00141 (EAU38787.1; 536 aa, + strand): predicted protein
ATEG_00142 (EAU38788.1; 614 aa, + strand): conserved hypothetical protein. predicted role: biosynthetic, additional
ATEG_00143 (EAU38789.1; 372 aa, + strand): FAD-dependent monooxygenase. role: tailoring (shown by knock-out)
ATEG_00144 (EAU38790.1; 952 aa, - strand): predicted protein. domain order PKS_DH - PKS_KR
ATEG_00145 (EAU38791.1; 2081 aa, + strand): hypothetical protein. predicted role: biosynthetic; domain order SAT - PKS_KS(Iterative-KS) - PKS_AT - PT - PP-binding - ACP - Thioesterase

References: PMID 24816227, PMID 33661567